1,3-Dihydroxy-N-methylacridone <=> Rutacridone
KEGG reaction R08472

[Equation]
1,3-Dihydroxy-N-methylacridone <=> Rutacridone

[Compounds]
Rutacridone (C10738, C19H17NO3)
1,3-Dihydroxy-N-methylacridone (C12093, C14H11NO3)

[Substrate-product pairs]
Rutacridone / 1,3-Dihydroxy-N-methylacridone (RC02256)

[Pathways]
Biosynthesis of various alkaloids (map00996)
Biosynthesis of secondary metabolites (map01110)

[Comment]
multi-step reaction (prenyltransfer and cyclizing)
incomplete reaction
